MNXR145361: L amino acid ligase Thr Met

Reaction: L-threonine + ATP + L-methionine = ADP + Thr Met + phosphate
Not balanced or not checked.
Compounds:
- L-threonine (MNXM142; chebi:57926), C4H9NO3, charge 0, SMILES C[C@@H](O)[C@H]([NH3+])C(=O)[O-]
- ATP (MNXM3; chebi:30616), C10H12N5O13P3, charge -4, SMILES NC1=NC=NC2=C1N=CN2[C@@H]1O[C@H](COP(=O)([O-])OP(=O)([O-])OP(=O)([O-])[O-])[C@@H](O)[C@H]1O
- L-methionine (MNXM738804; chebi:57844), C5H11NO2S, charge 0, SMILES CSCC[C@H]([NH3+])C(=O)[O-]
- ADP (MNXM40333; chebi:456216), C10H12N5O10P2, charge -3, SMILES NC1=NC=NC2=C1N=CN2[C@@H]1O[C@H](COP(=O)([O-])OP(=O)([O-])[O-])[C@@H](O)[C@H]1O
- Thr Met (MNXM732640; biggM:thr_L_met__L)
- phosphate (MNXM9; chebi:43474), HO4P, charge -2, SMILES [H]OP(=O)([O-])[O-]

The same reaction in each source database:
- BiGG LAAL22 (L amino acid ligase Thr Met): ADP C10H12N5O10P2 + H+ + Phosphate + Thr Met C9H18N2O4S = ATP C10H12N5O13P3 + L-Methionine + L-Threonine
